A KEGG ortholog group

Reactions catalysed
Mycinamicin VIII + NADPH + Oxygen + H+ <=> Mycinamicin VII + NADP+ + H2O (R10875)

Pathways
Biosynthesis of 12-, 14- and 16-membered macrolides (map00522)
Metabolic pathways (map01100)
Biosynthesis of secondary metabolites (map01110)

Modules
Mycinamicin biosynthesis, malonyl-CoA + methylmalonyl-CoA => protomycinolide IV => mycinamicin II (M00934)

Functional classification
KEGG Orthology (KO) > Brite Hierarchies > Protein families: metabolism > Polyketide biosynthesis proteins
KEGG Orthology (KO) > Brite Hierarchies > Protein families: metabolism > Cytochrome P450
Polyketide biosynthesis proteins > Polyketide tailoring proteins > Oxygenase
Cytochrome P450 > Cytochrome P450, bacteria type > CYP105 family

Name of this ortholog: mycinamicin VIII C21 methyl hydroxylase
KEGG ortholog K24292
Symbol: mycCI, CYP105L2
EC: 1.14.-.-

Cross-references
COG: COG2124

References
Anzai Y et al. Organization of the biosynthetic gene cluster for the polyketide macrolide mycinamicin in Micromonospora griseorubida. FEMS Microbiol Lett 218:135-41 (2003) doi:10.1111/j.1574-6968.2003.tb11509.x
DeMars MD 2nd et al. Biochemical and Structural Characterization of MycCI, a Versatile P450 Biocatalyst from the Mycinamicin Biosynthetic Pathway. ACS Chem Biol 11:2642-54 (2016) doi:10.1021/acschembio.6b00479
